4-(1-methyl-2-pyrrolidinyl)-3-oxobutanoate (cpd25836) in ModelSEED biochemistry

formula C9H15NO3, charge 0, mass 185.0; SMILES C[NH+]1CCCC1CC(=O)CC(=O)[O-]; InChIKey WDFDPXMELFXBFU-UHFFFAOYSA-N

Synonyms: 4-(1-methyl-2-pyrrolidinyl)-3-oxobutanoic acid

MetaCyc CPD-9779

Formed in:
- H+ + 1-Methylpyrrolinium + acetonedicarboxylate => CO2 + 4-(1-methyl-2-pyrrolidinyl)-3-oxobutanoate (rxn25443)
- H2O + H+ + 2 Malonyl-CoA + 1-Methylpyrrolinium => 2 CoA + 2 CO2 + 4-(1-methyl-2-pyrrolidinyl)-3-oxobutanoate (rxn57387)
Consumed in:
- 4-(1-methyl-2-pyrrolidinyl)-3-oxobutanoate + Methylated-methyl-acceptors <=> 4-(1-methyl-2-pyrrolidinyl)-3-oxobutanoate methyl ester + Demethylated-methyl-acceptors (rxn25444)
- O2 + Reduced flavin + 4-(1-methyl-2-pyrrolidinyl)-3-oxobutanoate <=> 2 H2O + CO2 + Tropinone + Flavin (rxn58879)
- O2 + Reduced flavin + 4-(1-methyl-2-pyrrolidinyl)-3-oxobutanoate <=> H2O + H+ + Flavin + 4-[1-methyl-2-(5-hydroxy)pyrrolidinyl]-3-oxobutanoate (rxn59111)
- H+ + 1-Methylpyrrolinium + 4-(1-methyl-2-pyrrolidinyl)-3-oxobutanoate => CO2 + cuscohygrine (rxn59141)
- H+ + 4-(1-methyl-2-pyrrolidinyl)-3-oxobutanoate => CO2 + Hygrine (rxn60296)